Ketamine
Macaca fascicularis, Comparative Toxicogenomics Database, MeSH D007649

Ketamine results in increased activity of protein:
- CASP3 (PMID 24646706)

Ketamine results in increased phosphorylation of protein:
- MAPT (PMID 20093173)

Ketamine results in decreased expression of protein:
- TH (PMID 22178134)

Effects on cell and tissue processes:
- Ketamine results in increased apoptotic process, in Brain, Frontal Lobe (PMID 24646706)
